Hair Dyes
Homo sapiens, Comparative Toxicogenomics Database, MeSH D006202

Interactions in context:
- CYP1A2 protein polymorphism affects the susceptibility to Hair Dyes (PMID 12663508)
- NAT1 protein polymorphism affects the susceptibility to Hair Dyes (PMID 12663508)
- NAT2 protein polymorphism affects the susceptibility to Hair Dyes (PMID 12663508)
